Regulated operon: katA
Organism: Bacillus subtilis 168
Source: DBTBS 4.1

Genes
Genes Synonyms Direction Genome position Function COG ID
katA kat-19 - 959535..960986 COG0753P

Operon evidence: Northern blotting (1.3 kb transcript)
Reference: Nguyen TT, et al. (2009)

Promoters

Binding factor Regulation Location Absolute position Binding seq.(cis-element) Experimental evidence
PerR Negative ND 961012..961069 CTATTTTATAATAATTATAAAATAATATTGACTTTTTACTTAGAGATGATATTATGTT Herbig AF, et al. (2001): FT
Engelmann S, et al. (1995): NB
Bol DK & Yasbin RE (1994): RG HB PE

Terminator

Terminator sequence Absolute position Position from stop codon Free energy [kcal/mol] Downstream of
AAAAACCCGTTGTAGTCAGCGGGTTTTTTTATATTTAG
     >>>>>>>    <<<<<<<
959501..959518
17..34
-10.6
katA
